enteric nervous system development enabled by bmp5 Drer
GO-CAM causal activity model. Organism: Danio rerio.

Activities:
1. activity of bmp5 [mutant phenotype: PMID 39297504]
   occurs in: presumptive enteric nervous system [PMID 39297504]
   part of: enteric nervous system development (occurs in presumptive enteric nervous system) [PMID 39297504]

Gene products: bmp5